RIPK3
Organism: Homo sapiens

Complexes listed under this subunit:
1. MLKL, RIPK3 [PDB; PDB:7mon]
2. RIPK1 x4, RIPK3 x4 [KEGG-MEDICUS, PDB; PDB:5v7z]
3. RIPK3 x3 [PDB; PDB:8z94, PDB:7mx3, PDB:7dac, PDB:7da4, PDB:9lfu]